Text mining of the figure suggests these Homo sapiens genes: ESR2, ESR1, GPER1

Caption: Hormone receptors in endometrial tumors. In ER-α dependent tumors (left side), estrogen induces growth factors and PR through ER-α. This creates a positive feedback loop between ER-α and growth factor signaling. However, progesterone (P4), when bound to PR, downregulates ER and PR. In addition, MAPK activation downstream of growth factor signaling results in phosphorylation of ER and PR and the ligand-dependent loss of PR and ER proteins by ubiquitination-mediated proteasomal degradation. ER-α and PR levels are increased again at the level of transcription by estrogen stimulation. Hence, the growth of these tumors is dependent upon estrogen and is limited by progesterone, suggesting that the patient will respond to progestin hormonal therapy. High expression of ER-β, if present, can inhibit the function of ER-α. For GPR30 dependent tumors (right panel), we hypothesize that proliferation is driven by the constitutive activation of one or more components of a growth factor pathway. Growth does not depend upon the presence of estrogen and is not limited by progesterone. Also, the classical steroid hormone receptors are downregulated as a result of constitutive phosphorylation via MAPK. This is predicted because the phosphorylation of the receptors leads to its targeting the proteasome for degradation. By virtue of the constitutive activation of a growth factor pathway, such tumors grow independently of classical hormonal signaling.
Paper: The Estrogen Receptor Joins Other Cancer Biomarkers as a Predictor of Outcome. Kimberly K. Leslie, et al. Obstet Gynecol Int. 2013;2013:479541. PMC3816067, F1
Pathway figure: Hormone receptors in endometrial tumors
